Possible Homo sapiens genes, matched automatically to the figure's text: ACE2, FOXO1, CYP3A4, CYP2C18

Caption: The possible regulatory mechanism of the marker YFL029C to Linoleic acid metabolism pathway. a KEGG pathway of Linoleic acid metabolism pathway; b The potential regulatory relationship between marker YFL029C and Linoleic acid metabolism pathway
Paper: A network based covariance test for detecting multivariate eQTL in saccharomyces cerevisiae. Huili Yuan, et al. BMC Syst Biol. 2016;10(Suppl 1):8. PMC4895706, F8
Pathway figure: The possible regulatory mechanism of the marker YFL029C to Linoleic acid metabolism pathway
